MNXR195220: reaction in the MetaNetX namespace

Reaction: (5Z,8Z,11Z,14Z)-eicosatetraenoate + Alpha-1-fetoprotein = Arachidonic acid-alpha-1-fetoprotein complex
Not balanced or not checked.
Compounds:
- (5Z,8Z,11Z,14Z)-eicosatetraenoate (MNXM1107770; chebi:32395), C20H31O2, charge -1, SMILES CCCCC/C=C\C/C=C\C/C=C\C/C=C\CCCC(=O)[O-]
- Alpha-1-fetoprotein (MNXM1137500; sabiorkM:32253)
- Arachidonic acid-alpha-1-fetoprotein complex (MNXM1137501; sabiorkM:32254)

The same reaction in each source database:
- SABIO-RK 15842: Arachidonate + Alpha-1-fetoprotein = Arachidonic acid-alpha-1-fetoprotein complex
